Caption: Proposed Biosynthetic Pathways Leading to Phe in Plants.Dotted arrows indicate involvement of multiple enzymatic steps. Gray lines denote feedback inhibition. CHA, chorismate; DAHPS, 3-deoxy-d-arabino-heptulosonate 7-phosphate synthase; E4P, erythrose 4-phosphate; PEP, phosphoenolpyruvate; SHA, shikimate.
Paper: RNAi Suppression of Arogenate Dehydratase1 Reveals That Phenylalanine Is Synthesized Predominantly via the Arogenate Pathway in Petunia Petals. Hiroshi Maeda, et al. Plant Cell. 2010 Mar;22(3):832-849. PMC2861463, F1
Pathway figure: Proposed Biosynthetic Pathways Leading to Phe in Plants.Dotted arrows indicate involvement of multiple enzymatic steps
